# References for The K+ Uptake Permease (KUP) Family (TC 2.A.72)

Azeem, F., R. Zameer, M.A. Rehman Rashid, I. Rasul, S. Ul-Allah, M.H. Siddique, S. Fiaz, A. Raza, A. Younas, A. Rasool, M.A. Ali, S. Anwar, and M.H. Siddiqui. (2021). Genome-wide analysis of potassium transport genes in Gossypium raimondii suggest a role of GrHAK/KUP/KT8, GrAKT2.1 and GrAKT1.1 in response to abiotic stress. Plant Physiol. Biochem 170: 110-122. [Epub: Ahead of Print]
Bañuelos, M.A., R.D. Klein, S.J. Alexander-Bowman, and A. Rodrîguez-Navarro. (1995). A potassium transporter of the yeast Schwanniomyces occidentalis homologous to the Kup system of Escherichia coli has a high concentrative capacity. EMBO J. 14: 3021-3027.
Cai, K., H. Gao, X. Wu, S. Zhang, Z. Han, X. Chen, G. Zhang, and F. Zeng. (2019). The Ability to Regulate Transmembrane Potassium Transport in Root Is Critical for Drought Tolerance in Barley. Int J Mol Sci 20:.
Daras, G., S. Rigas, D. Tsitsekian, T.A. Iacovides, and P. Hatzopoulos. (2015). Potassium transporter TRH1 subunits assemble regulating root-hair elongation autonomously from the cell fate determination pathway. Plant Sci 231: 131-137.
Fu, H.-H. and S. Luan. (1998). AtKUP1: a dual-affinity K+ transporter from Arabidopsis. Plant Cell 10: 63-73.
Fuss, M.F., J.P. Wieferig, R.A. Corey, Y. Hellmich, I. Tascón, J.S. Sousa, P.J. Stansfeld, J. Vonck, and I. Hänelt. (2023). Cyclic di-AMP traps proton-coupled K transporters of the KUP family in an inward-occluded conformation. Nat Commun 14: 3683.
Garciadeblas, B., J. Barrero-Gil, B. Benito, and A. Rodríguez-Navarro. (2007). Potassium transport systems in the moss Physcomitrella patens: pphak1 plants reveal the complexity of potassium uptake. Plant J. 52: 1080-1093.
Greiner T., Ramos J., Alvarez MC., Gurnon JR., Kang M., Van Etten JL., Moroni A. and Thiel G. (2011). Functional HAK/KUP/KT-like potassium transporter encoded by chlorella viruses. Plant J. 68(6):977-86.
Guo, H., J. Tan, Y. Jiao, B. Huang, R. Ma, M. Ramakrishnan, G. Qi, and Z. Zhang. (2024). Genome-wide identification and expression analysis of the HAK/KUP/KT gene family in Moso bamboo. Front Plant Sci 15: 1331710.
Guo, Z.K., Q. Yang, X.Q. Wan, and P.Q. Yan. (2008). Functional characterization of a potassium transporter gene NrHAK1 in Nicotiana rustica. J Zhejiang Univ Sci B 9: 944-952.
Haro, R., L. Sainz, F. Rubio, and A. Rodríguez-Navarro. (1999). Cloning of two genes encoding potassium transporters in Neurospora crassa and expression of the corresponding cDNAs in Saccharomyces cerevisiae. Mol. Microbiol. 31: 511-520.
Kim, E.J., J.M. Kwak, N. Uozumi, and J.I. Schroeder. (1998). AtKUP1, an Arabidopsis gene encoding high-affinity potassium transport activity. Plant Cell 10: 51-62.
Li, W., G. Xu, A. Alli, and L. Yu. (2018). Plant HAK/KUP/KT K transporters: Function and regulation. Semin Cell Dev Biol 74: 133-141.
Nieves-Cordones, M., F. Alemán, V. Martínez, and F. Rubio. (2014). K+ uptake in plant roots. The systems involved, their regulation and parallels in other organisms. J Plant Physiol. 171: 688-695.
Pardo JP., Gonzalez-Andrade M., Allen K., Kuroda T., Slayman CL. and Rivetta A. (2015). A structural model for facultative anion channels in an oligomeric membrane protein: the yeast TRK (K(+)) system. Pflugers Arch. 467(12):2447-60.
Prista, C., J.C. González-Hernández, J. Ramos, and M.C. Loureiro-Dias. (2007). Cloning and characterization of two K+ transporters of Debaryomyces hansenii. Microbiology. 153: 3034-3043.
Pyo, Y.J., M. Gierth, J.I. Schroeder, and M.H. Cho. (2010). High-affinity K+ transport in Arabidopsis: AtHAK5 and AKT1 are vital for seedling establishment and postgermination growth under low-potassium conditions. Plant Physiol. 153: 863-875.
Rivetta, A., K.E. Allen, C.W. Slayman, and C.L. Slayman. (2013). Coordination of K+ transporters in neurospora: TRK1 is scarce and constitutive, while HAK1 is abundant and highly regulated. Eukaryot. Cell. 12: 684-696.
Sato Y., Nanatani K., Hamamoto S., Shimizu M., Takahashi M., Tabuchi-Kobayashi M., Mizutani A., Schroeder JI., Souma S. and Uozumi N. (2014). Defining membrane spanning domains and crucial membrane-localized acidic amino acid residues for K(+) transport of a Kup/HAK/KT-type Escherichia coli potassium transporter. J Biochem. 155(5):315-23.
Schleyer, M. and E.P. Bakker. (1993). Nucleotide sequence and 3'-end deletion studies indicate that the K+-uptake protein Kup from Escherichia coli is composed of a hydrophobic core linked to a large and partially essential hydrophilic C terminus. J. Bacteriol. 175: 6925-6931.
Senn, M.E., F. Rubio, M.A. Bañuelos, and A. Rodríguez-Navarro. (2001). Comparative functional features of plant potassium HvHAK1 and HvHAK2 transporters. J. Biol. Chem. 276: 44563-44569.
Trchounian, A. and H. Kobayashi. (1999). Kup is the major K+ uptake system in Escherichia coli upon hyper-osmotic stress at a low pH. FEBS Lett. 447: 144-148.
Yang, L., Y. Jin, W. Huang, Q. Sun, F. Liu, and X. Huang. (2018). Full-length transcriptome sequences of ephemeral plant Arabidopsis pumila provides insight into gene expression dynamics during continuous salt stress. BMC Genomics 19: 717.
Yang, T., H. Feng, S. Zhang, H. Xiao, Q. Hu, G. Chen, W. Xuan, N. Moran, A. Murphy, L. Yu, and G. Xu. (2020). The Potassium Transporter OsHAK5 Alters Rice Architecture via ATP-Dependent Transmembrane Auxin Fluxes. Plant Commun 1: 100052.
Yang, X., G. Wu, M. Wei, and B. Wang. (2022). [Genome-wide identification of gene family in sugar beet () and their expression analysis under salt treatments]. Sheng Wu Gong Cheng Xue Bao 38: 3773-3789.
Zakharyan, E. and A. Trchounian. (2001). K+ influx by Kup in Escherichia coli is accompanied by a decrease in H+ efflux. FEMS Microbiol. Lett. 204: 61-64.